A drug

Properties
* Formula: C43H66N12O12S2
* Exact mass: 1006.4365
* Mol weight: 1007.19
* Type: Peptide
* Sequence: Cys Tyr Ile Gln Asn Cys Pro Leu Gly (Disulfide bridge: 1-6)

Efficacy
* Oxytocic, Oxytocin receptor agonist

Targets
* OXTR

Pathways of the targets
* Neuroactive ligand-receptor interaction (hsa04080)
* Oxytocin signaling pathway (hsa04921)

The drug described above: Oxytocin (JP18/USP/INN)
KEGG drug D00089
Also called: Oxytocin (TN); Pitocin (TN); Syntocinon (TN)

Classification
* Anatomical Therapeutic Chemical (ATC) classification > H SYSTEMIC HORMONAL PREPARATIONS, EXCL. SEX HORMONES AND INSULINS > H01 PITUITARY AND HYPOTHALAMIC HORMONES AND ANALOGUES > H01B POSTERIOR PITUITARY LOBE HORMONES > H01BB Oxytocin and analogues > H01BB02 Oxytocin
* Therapeutic category of drugs in Japan > 2  Agents affecting individual organs > 24  Hormones > 241  Pituitary hormone preparations > 2414  Posterior pituitary hormones
* Target-based classification of drugs > G Protein-coupled receptors > Rhodopsin family > Oxytocin > OXTR
* Drugs listed in the Japanese Pharmacopoeia > Chemicals

Comment
* Posterior pituitary hormone
* Same as: C00746
* Therapeutic category: 2414
* ATC code: H01BB02
* Product: D00089<JP/US>

Cross-references
* CAS: 50-56-6
* PubChem: 7847157
* ChEBI: 7872
* LigandBox: D00089
* NIKKAJI: J1.360I
